Possible Homo sapiens genes, matched automatically to the figure's text: TGFA, HGF, EGFR, ERBB3, EML4, ALK

Caption: Bypass pathway activation‐mediated anaplastic lymphoma kinase‐tyrosine kinase inhibitor (ALK‐TKI) resistance (stromal cell‐mediated ligand secretion from tumor‐ or stromal cell‐mediated receptor tyrosine kinase activation). Left panel, cKIT gene amplification with stem cell factor (SCF) (a ligand of cKIT) secretion from stromal cell‐mediated crizotinib resistance. Middle panel, hepatocyte growth factor (HGF) upregulation led to cMET activation‐mediated resistance. HGF was secreted from tumor or stromal cells. Otherwise, cMET gene amplification solely induced the activation of cMET, which resulted in ALK‐TKI resistance. Right panel, ERBB receptor, including epidermal growth factor receptor (EGFR) activation‐mediated resistance. Various ligands for the ERBB family can induce activation of ERBB receptors and induce resistance. CAF, cancer‐associated fibroblast; EML4, echinoderm microtubule‐associated protein‐like 4; NRG, neuregulin; TGF‐A, transforming growth factor‐α
Paper: Drug resistance in anaplastic lymphoma kinase‐rearranged lung cancer. Ryohei Katayama. Cancer Sci. 2018 Mar;109(3):572-580. PMC5834792, Figure 3
Pathway figure: Drug resistance in anaplastic lymphoma kinase‐rearranged lung cancer.
